MIS18BP1 (MIS18 binding protein 1)
Signalling relations curated in SPIKE. Organism: Homo sapiens.

- Upstream: ATM regulates (effect not stated) MIS18BP1 by phosphorylation. Shelly